# two-component system, OmpR family, response regulator SaeR
KEGG ortholog K10682
Symbol: saeR

## Pathways
* Two-component system (map02020)

## Functional classification
* KEGG Orthology (KO) > Brite Hierarchies > Protein families: signaling and cellular processes > Two-component system
* Two-component system > OmpR family > SaeS-SaeR (staphylococcal virulence regulation)

## Cross-references
* COG: COG0745
* GO: 0000156

## References
* Novick RP and Jiang D. The staphylococcal saeRS system coordinates environmental signals with agr quorum sensing. Microbiology 149:2709-17 (2003) PMID:14523104 [Staphylococcus]
